Pentose phosphate pathway in Plasmodium vivax Sal-1
Subsystem of iAM_Pv461, a genome-scale metabolic model of Plasmodium vivax Sal-1. It holds 9 reactions and 6 genes.
The model file names no subsystems; reactions are grouped by the subsystem or pathway that their identifiers have in BiGG, VMH, KEGG or MetaCyc, so a group may be only a fragment of its pathway.

- D-Glucose 6-phosphate + NADP+ <=> 6-phospho-D-glucono-1,5-lactone + H+ + NADPH in the cytosol. Glucose 6-phosphate dehydrogenase (EC 1.1.1.363, 1.1.1.49), encoded by PVX_117790.
- 6-phospho-D-glucono-1,5-lactone + H2O => 6-Phospho-D-gluconate + H+ in the cytosol. 6-phosphogluconolactonase (EC 3.1.1.31), encoded by PVX_117790.
- 6-Phospho-D-gluconate + NADP+ => CO2 + NADPH + D-Ribulose 5-phosphate in the cytosol. Phosphogluconate dehydrogenase (EC 1.1.1.44, 1.1.1.351), encoded by PVX_117745.
- D-Ribulose 5-phosphate <=> D-Xylulose 5-phosphate in the cytosol. Ribulose 5-phosphate 3-epimerase (EC 5.1.3.1), encoded by PVX_123635.
- Alpha-D-Ribose 5-phosphate + D-Xylulose 5-phosphate <=> Glyceraldehyde 3-phosphate + Sedoheptulose 7-phosphate in the cytosol. Transketolase (EC 2.2.1.1), encoded by PVX_113675.
- D-Erythrose 4-phosphate + D-Xylulose 5-phosphate <=> D-Fructose 6-phosphate + Glyceraldehyde 3-phosphate in the cytosol. Transketolase (EC 2.2.1.1), encoded by PVX_113675.
- Glyceraldehyde 3-phosphate + Sedoheptulose 7-phosphate <=> D-Erythrose 4-phosphate + D-Fructose 6-phosphate in the cytosol. Transaldolase (EC 2.2.1.2), no gene assigned.
- Alpha-D-Ribose 5-phosphate <=> D-Ribulose 5-phosphate in the cytosol. Ribose-5-phosphate isomerase (EC 5.3.1.6), encoded by PVX_080515.
- D-Glucose 6-phosphate => Beta D glucose 6 phosphate in the cytosol. Glucose 6 phosphate isomerase (EC 5.3.1.9, 5.1.3.15), encoded by PVX_084735.